Curated chemical-gene interactions, Comparative Toxicogenomics Database
Organism: Homo sapiens

The compound results in decreased expression of mRNA:
- CAV1, CCND1, CDK4, E2F1, ELAC2, IGF2, MAPK6, NR2F2, PCNA, PLAU (PMID 21468543)

The compound results in increased expression of mRNA:
- CDKN1A (PMID 21468543)

The compound results in decreased secretion of protein:
- PLAU (PMID 21468543)

Compound: ProstaCaid (MeSH C573121)
